Effect of CMIT on VC in diabetes mellitus
Integrating Chinese medicine and intermittent fasting: A promising approach for treating diabetic vascular calcification. Zhixiu Lin, et al. Acta Pharm Sin B. 2026 Mar;16(3). PMC13031050, F1

Effect of CMIT on VC in diabetes mellitus. Under diabetic conditions, elevated glucose levels promote VSMC osteogenic differentiation and hydroxyapatite deposition. CMIT attenuates VC by stabilizing the VSMC cytoskeleton through modulation of the miR21-5p/Tpm1 pathway, thereby inhibiting osteogenic differentiation. VSMC, vascular smooth cell; CMIT, Chinese medicine and intermittent fasting integration therapy. ↑ increase; ↓ decrease
